Automatic matches of the figure's words to Homo sapiens gene names (unchecked): TP53, MUC4, ERBB2, CBFB, GATA3, PIK3CA

Caption: IDC tumors progression model shows the major genetic events that dichotomize and characterize each oncogenic pathway of LGG and HGG tumors. DEG: differentially expressed gene. CSC: Cancer Stem Cell. +: DNA copy number gain. −: DNA copy number loss. mut: DNA point mutation.
Paper: Genome and transcriptome delineation of two major oncogenic pathways governing invasive ductal breast cancer development. Luay Aswad, et al. Oncotarget. 2015 Nov 3;6(34):36652-36674. PMC4742202, F5
Pathway figure: Genome and transcriptome delineation of two major oncogenic pathways governing invasive ductal breast cancer development
